Organism: Saccharomyces cerevisiae S288C
Source: Saccharomyces Genome Database

Targets (18):
- VID24 (YBR105C), glucose-induced degradation complex subunit VID24: chromatin immunoprecipitation-chip, cellular response to heat
- YHB1 (YGR234W), flavohemoglobin: chromatin immunoprecipitation-chip, cellular response to heat
- CAB4 (YGR277C), putative pantetheine-phosphate adenylyltransferase: chromatin immunoprecipitation-chip, cellular response to heat
- RPL8A (YHL033C), 60S ribosomal protein eL8 RPL8A: chromatin immunoprecipitation-chip, cellular response to heat
- SOL3 (YHR163W), 6-phosphogluconolactonase SOL3: chromatin immunoprecipitation-chip, cellular response to heat
- RPS4B (YHR203C), 40S ribosomal protein eS4 RPS4B: chromatin immunoprecipitation-chip, cellular response to heat
- LOG1 (YJL055W), Log1p: chromatin immunoprecipitation-chip, cellular response to heat
- CHS5 (YLR330W), Chs5p: chromatin immunoprecipitation-chip, cellular response to heat
- YLR412C-A, uncharacterized protein: chromatin immunoprecipitation-chip, cellular response to heat
- PEX9 (YMR018W), Pex9p: chromatin immunoprecipitation-chip, cellular response to heat
- ADH3 (YMR083W), alcohol dehydrogenase ADH3: chromatin immunoprecipitation-chip, cellular response to heat
- YMR317W, uncharacterized protein: chromatin immunoprecipitation-chip, cellular response to heat
- YSF3 (YNL138W-A), U2 snRNP complex subunit YSF3: chromatin immunoprecipitation-chip, cellular response to heat
- SSB2 (YNL209W), Hsp70 family ATPase SSB2: chromatin immunoprecipitation-chip, cellular response to heat
- RPS7A (YOR096W), 40S ribosomal protein eS7 RPS7A: chromatin immunoprecipitation-chip, cellular response to heat
- NDD1 (YOR372C), Ndd1p: chromatin immunoprecipitation-chip, cellular response to heat
- RPL33A (YPL143W), 60S ribosomal protein eL33 RPL33A: chromatin immunoprecipitation-chip, cellular response to heat
- HTS1 (YPR033C), histidine--tRNA ligase: chromatin immunoprecipitation-chip, cellular response to heat

Regulator: BRF1
Regulator gene: YGR246C, transcription factor TFIIIB subunit BRF1
